Oxysterols in human cancer
The role of oxysterols in human cancer. Alzbeta Kloudova, et al. Trends Endocrinol Metab. ;28(7):485-496. PMC5474130, F2

Oxysterols are important regulators of many biological processes in the cell. The regulation of sterol metabolism is mediated by various ways – through transcription factors (liver X receptors - LXRs, or sterol regulatory binding proteins - SREBPs), by interaction with oxysterol-binding proteins - OSBPs, or by regulation of 3-hydroxy-3-methylglutaryl CoA (HMG-CoA) reductase, a key enzyme of cholesterol metabolism. Oxysterols influence the biophysical properties of lipid membranes, such as the ordering of the bilayer [] and play role in vesicular transport. Oxysterols also interact with integral or peripheral membrane proteins and are capable of modulation of their activity. They modulate the activity, e.g., of ABC transporters, or Na+/K+ ATPase. Oxysterols also interact with signaling pathway proteins and may modulate the Hedgehog, Wnt, or MAP kinase signaling.

Possible Homo sapiens genes, matched automatically to the figure's text: ABCA1, ABCB1, SCAP, OSBP
